Alternate Carbon Metabolism in an organism that the file does not name
Subsystem of Published model iRS605_fixed, a genome-scale metabolic model of an organism that the file does not name. It holds 22 reactions.
The model file names no subsystems; reactions are grouped by the subsystem or pathway that their identifiers have in BiGG, VMH, KEGG or MetaCyc, so a group may be only a fragment of its pathway.

1. arabinose-5-phosphate isomerase, EC 5.3.1.13
   D-Ribulose 5-phosphate ⇌ D-Arabinose 5-phosphate  (cytosol)

2. N-acetylglucosamine-6-phosphate deacetylase, EC 3.5.1.25
   N-Acetyl-D-glucosamine 6-phosphate + H2O → Acetate + D-Glucosamine 6-phosphate  (cytosol)

3. Dihydroxyacetone phosphotransferase, EC 2.7.1.121
   Dihydroxyacetone + Phosphoenolpyruvate → Dihydroxyacetone phosphate + Pyruvate  (cytosol)

4. glycerol-3-phosphate dehydrogenase (NADP), EC 1.1.1.94
   sn-Glycerol 3-phosphate + NADP+ ⇌ Dihydroxyacetone phosphate + H+ + NADPH  (cytosol)

5. fatty acid oxidation (Butanoyl-CoA )
   Butanoyl-CoA + FAD + H2O + NAD+ → Acetoacetyl-CoA + FADH2 + H+ + NADH  (cytosol)

6. galactokinase, EC 2.7.1.6
   ATP + D-Galactose ⇌ ADP + alpha-D-Galactose 1-phosphate + H+  (cytosol)

7. UDPglucose--hexose-1-phosphate uridylyltransferase, EC 2.7.7.12
   alpha-D-Galactose 1-phosphate + UDPglucose ⇌ D-Glucose 1-phosphate + UDPgalactose  (cytosol)

8. phosphoglucomutase, EC 5.4.2.2, 5.4.2.5, 5.4.2.8
   D-Glucose 1-phosphate ⇌ D-Glucose 6-phosphate  (cytosol)

9. UDPglucose 4-epimerase, EC 5.1.3.2
   UDPglucose ⇌ UDPgalactose  (cytosol)

10. glycerol kinase, EC 2.7.1.30
   ATP + Glycerol → ADP + sn-Glycerol 3-phosphate + H+  (cytosol)

11. hexokinase (D-mannose:ATP), EC 2.7.1.1, 2.7.1.7
   ATP + D-Mannose → ADP + H+ + D-Mannose 6-phosphate  (cytosol)

12. mannose-6-phosphate isomerase, EC 5.3.1.8
   D-Mannose 6-phosphate ⇌ D-Fructose 6-phosphate  (cytosol)

13. phosphomannomutase, EC 5.4.2.8
   D-Mannose 1-phosphate ⇌ D-Mannose 6-phosphate  (cytosol)

14. phosphoglycolate phosphatase, EC 3.1.3.18
   2-Phosphoglycolate + H2O → Glycolate + Phosphate  (cytosol)

15. Glycolate oxidase
   Glycolate + Ubiquinone-8 → Glyoxylate + Ubiquinol-8  (cytosol)

16. phosphopentomutase, EC 5.4.2, 5.4.2.2, 5.4.2.7
   alpha-D-Ribose 1-phosphate ⇌ alpha-D-Ribose 5-phosphate  (cytosol)

17. phosphopentomutase (deoxyribose), EC 5.4.2.7
   2-Deoxy-D-ribose 1-phosphate ⇌ 2-Deoxy-D-ribose 5-phosphate  (cytosol)

18. deoxyribose-phosphate aldolase, EC 4.1.2.4
   2-Deoxy-D-ribose 5-phosphate → Acetaldehyde + Glyceraldehyde 3-phosphate  (cytosol)

19. Phosphate acetyltransferase, EC 2.3.1.222, 2.3.1.8
   Phosphate + Propanoyl-CoA → CoA + Propanoyl phosphate  (cytosol)

20. ribokinase, EC 2.7.1.15
   ATP + D-Ribose → ADP + H+ + alpha-D-Ribose 5-phosphate  (cytosol)

21. xylose isomerase, EC 5.3.1.5
   D-Xylose ⇌ D-Xylulose  (cytosol)

22. xylulokinase, EC 2.7.1.17
   ATP + D-Xylulose → ADP + H+ + D-Xylulose 5-phosphate  (cytosol)